MNXR149050: butyryl-[acyl-carrier protein]:malonyl-[acyl-carrier-protein] C-acyltransferase (decarboxylating)

Reaction: CO2 (MNXM13) + 3-Oxohexanoyl-[acp] (MNXM728605) + Acyl-carrier protein (MNXM740694) = Butyryl-[acp] (MNXM728732) + carboxyacetyl-[acyl-carrier protein] (MNXM731937)
Not balanced or not checked.
Compounds:
- CO2 (MNXM13; chebi:16526), CO2, charge 0, SMILES O=C=O
- 3-Oxohexanoyl-[acp] (MNXM728605; chebi:1642), C6H9O2S*, charge 0, SMILES [*]SC(=O)CC(=O)CCC
- Acyl-carrier protein (MNXM740694; keggC:C00229), H4S*, charge 0, SMILES [H]S[*]([H])([H])[H]
- Butyryl-[acp] (MNXM728732; chebi:3247), C4H7OS*, charge 0, SMILES [*]SC(=O)CCC
- carboxyacetyl-[acyl-carrier protein] (MNXM731937; chebi:17330), C3H3O3S*, charge 0, SMILES [*]SC(=O)CC(=O)O
EC numbers: 2.3.1.179 (beta-ketoacyl-[acyl-carrier-protein] synthase II); 2.3.1.41 (beta-ketoacyl-[acyl-carrier-protein] synthase I); 2.3.1.85 (fatty-acid synthase system); 2.3.1.86 (fatty-acyl-CoA synthase system)

The same reaction in each source database:
- KEGG R04952 (butyryl-[acyl-carrier protein]:malonyl-[acyl-carrier-protein] C-acyltransferase (decarboxylating)): Butyryl-[acp] + Malonyl-[acyl-carrier protein] <=> 3-Oxohexanoyl-[acp] + CO2 + Acyl-carrier protein
